3,4-dihydroxyphenylacetaldehyde synthase
EC 4.1.1.107
Class: Lyases > Carbon-carbon lyases > Carboxy-lyases
Systematic name: L-dopa carboxy-lyase (oxidative-deaminating)
Also called: DHPAA synthase

[Reaction]
* L-dopa + O2 + H2O = 3,4-dihydroxyphenylacetaldehyde + CO2 + NH3 + H2O2

[Reactions in KEGG]
* 3,4-Dihydroxy-L-phenylalanine + Oxygen + H2O <=> 3,4-Dihydroxyphenylacetaldehyde + CO2 + Ammonia + Hydrogen peroxide (R11916)

[Substrates]
* L-dopa; O2; H2O

[Products]
* 3,4-dihydroxyphenylacetaldehyde; CO2; NH3; H2O2

[Pathways]
* Tyrosine metabolism (map00350)
* Metabolic pathways (map01100)

[Comment]
* A pyridoxal 5'-phosphate protein. The enzyme, isolated from the mosquito Aedes aegypti, catalyses the production of 3,4-dihydroxylphenylacetaldehyde directly from L-dopa. Dopamine is not formed as an intermediate (cf. EC 4.1.1.28, aromatic-L-amino-acid decarboxylase). The enzyme is specific for L-dopa and does not react with other aromatic amino acids with the exception of a low activity with alpha-methyl-L-dopa.

[Orthologs]
* 3,4-dihydroxyphenylacetaldehyde synthase (K01618)

[History]
* EC 4.1.1.107 created 2017

[References]
* Vavricka C et al. From L-dopa to dihydroxyphenylacetaldehyde: a toxic biochemical pathway plays a vital physiological function in insects. PLoS One 6:e16124 (2011) PMID:21283636
